IDH3A (Homo sapiens): relations recorded in KEGG
These relations were computed from reaction records, so a cited paper may support only one of the underlying steps.

IDH3A catalyses a step that follows the step catalysed by NIT2.
IDH3A catalyses a step that precedes the step catalysed by BBOX1; L2HGDH; PLOD1; PLOD2; PLOD3; TMLHE [PMID 4336621, 11431483, 14555658, 15754339, 16737955, 17432878 and 3 more].